Enzyme: MAPK1 (mitogen-activated protein kinase 1)
Organism: Homo sapiens
Source: iPTMnet

Substrates (phosphorylation sites) (282):
- ABI1: S183 (neXtProt); S216 (neXtProt); S225 (neXtProt); S267 (neXtProt); S392 (neXtProt); S410 (neXtProt); T265 (neXtProt); T394 (neXtProt); S183 (SIGNOR); S222 (SIGNOR); S225 (SIGNOR); PMID 21419341
- AEBP1: T1012 (neXtProt); T621 (neXtProt); PMID 15654748
- AHNAK: S216 (neXtProt); S5099 (neXtProt); S5110 (neXtProt); T5794 (neXtProt); T694 (neXtProt); PMID 22028470
- AHNAK2: T510 (neXtProt); PMID 22028470
- AKAP12: S286 (neXtProt); PMID 22028470
- AKAP4: T265 (SIGNOR); PMID 27901058
- AKT1: S473 (RLIMS-P); PMID 17634416
- ALOX5: S664 (neXtProt); S272 (SIGNOR); S664 (SIGNOR); PMID 12205041, 12670876
- AMPH: S293 (SIGNOR); S295 (SIGNOR); PMID 15262992
- APBB1: S175 (neXtProt); S287 (neXtProt); S347 (neXtProt); T709 (neXtProt); S175 (SIGNOR); S287 (SIGNOR); S347 (SIGNOR); T709 (SIGNOR); PMID 14697653
- AR: S516 (HPRD); S516 (SIGNOR); PMID 10318905, 18511414
- ARHGAP26: S685 (neXtProt); PMID 9525907
- ARHGEF17 (Rho guanine nucleotide exchange factor 17): T702 (neXtProt); PMID 22028470
- ARHGEF2: T679 (SIGNOR); T679 (UniProt); PMID 19261619, 18211802
- ARRB1: S412 (HPRD); S404 (HPRD); S412 (neXtProt); S412 (SIGNOR); PMID 17322306, 18767875, 19413330, 19651622, 20068231, 10347142, 15456867, 19153083
- ATF2: T71 (neXtProt); T69 (SIGNOR); T71 (SIGNOR); T71 (UniProt); PMID 12110590, 20068231
- ATG2B: T398 (neXtProt); PMID 22028470
- ATP1A1: S16 (neXtProt); PMID 14976217
- BAX: T167 (RLIMS-P); PMID 19182807
- BCL2: S87 (HPRD); S70 (neXtProt); S87 (neXtProt); S70 (SIGNOR); S87 (SIGNOR); T56 (SIGNOR); T74 (SIGNOR); PMID 10567572, 12039864, 15225643, 10677502, 10669763
- BCL2L11: S69 (neXtProt); S69 (SIGNOR); PMID 14555991, 15486195
- BCL6: S333 (neXtProt); S343 (neXtProt); S333 (SIGNOR); S343 (SIGNOR); S333 (UniProt); S343 (UniProt); PMID 9649500, 23186163
- BMF: S74 (neXtProt); S77 (neXtProt); S74 (SIGNOR); S77 (SIGNOR); PMID 22258404
- BRAF: S750 (neXtProt); T753 (neXtProt); S151 (RLIMS-P); S151 (SIGNOR); T753 (UniProt); PMID 14654779, 21478863, 19710016
- BTG2: S147 (UniProt); PMID 15788397
- CACNA1B: S411 (neXtProt); S446 (neXtProt); PMID 16406008
- CACNB1: S161 (neXtProt); S348 (neXtProt); PMID 16406008
- CACNG2: T321 (neXtProt); PMID 19968761
- CAD (carbamoyl-phosphate synthetase 2, aspartate transcarbamylase, and dihydroorotase): T456 (HPRD); T456 (neXtProt); T456 (SIGNOR); T456 (UniProt); PMID 12438317, 10659854, 15890648, 17485345
- CALD1 (caldesmon 1): S789 (neXtProt); S759 (SIGNOR); S789 (SIGNOR); PMID 10751321, 10514499
- CAPN2: S50 (SIGNOR); PMID 14993287
- CASP8: S387 (SIGNOR); PMID 24342355
- CASP9: T125 (HPRD); T125 (neXtProt); T125 (SIGNOR); T125 (UniProt); PMID 12792650, 18669648, 18083711
- CCNB1: S126 (neXtProt); S128 (neXtProt); PMID 12447691
- CD19: Y348 (HPRD); Y378 (HPRD); Y409 (HPRD); Y439 (HPRD); PMID 10706702, 16497976
- CDC25C: S216 (RLIMS-P); PMID 16582626
- CDC42EP1: S113 (neXtProt); S195 (neXtProt); PMID 22028470
- CDC42EP2: S101 (neXtProt); PMID 22028470
- CDCA5: S209 (neXtProt); S79 (neXtProt); PMID 20551060
- CDK2: T160 (SIGNOR); PMID 12359725
- CDKN1A: S130 (neXtProt); T57 (neXtProt); S130 (SIGNOR); T57 (SIGNOR); PMID 19364816
- CDKN1B: S10 (neXtProt); S178 (neXtProt); T187 (neXtProt); S10 (SIGNOR); S178 (SIGNOR); PMID 10831586
- CEBPA: S21 (neXtProt); S21 (SIGNOR); PMID 14701740
- CEBPB (CCAAT enhancer binding protein beta): T235 (HPRD); T235 (SIGNOR); PMID 19413330, 8384717, 19723873
- CENPE: S2605 (neXtProt); S2608 (neXtProt); S2639 (neXtProt); S2654 (neXtProt); PMID 9744883
- CEP170: T565 (neXtProt); PMID 22028470
- CEP170B: S969 (neXtProt); PMID 22028470
- CEP55: S425 (HPRD); S428 (HPRD); S425 (neXtProt); S428 (neXtProt); S425 (SIGNOR); S428 (SIGNOR); S425 (UniProt); S428 (UniProt); PMID 16198290, 16964243, 18669648, 18691976, 19413330, 19415658, 20068231, 18452278, 18767875, 19664994, 19691289
- CIC: S1409 (SIGNOR); PMID 21087211
- CIITA: S280 (neXtProt); S288 (neXtProt); S280 (SIGNOR); S288 (SIGNOR); PMID 17095509, 18245089, 15210796
- CNOT12: T1032 (neXtProt); T131 (neXtProt); PMID 22028470
- CRY1: S247 (neXtProt); PMID 15298678
- CRY2: S266 (neXtProt); PMID 15298678
- CRYBG1: S675 (neXtProt); PMID 22028470
- CSNK2A1: S362 (neXtProt); T360 (neXtProt); S362 (SIGNOR); T360 (SIGNOR); PMID 19941816
- CTTN: S405 (neXtProt); S418 (neXtProt); S405 (SIGNOR); S418 (SIGNOR); PMID 10537323, 20444238, 21079800
- DAPK1: S734 (HPRD); S734 (neXtProt); S734 (SIGNOR); S734 (UniProt); PMID 15616583
- DAZAP1: T269 (neXtProt); T315 (neXtProt); T269 (SIGNOR); T315 (SIGNOR); PMID 16848763
- DDHD1: S727 (neXtProt); PMID 11328814
- DENND4C: S989 (neXtProt); PMID 22028470
- DLG4: T287 (neXtProt); PMID 14741046
- DLG5: T1279 (neXtProt); PMID 22028470
- DLGAP5: T329 (neXtProt); PMID 22028470
- DNAJC30: S137 (neXtProt); PMID 22028470
- DNM1L: S616 (neXtProt); PMID 25658205
- DOCK1: T1772 (neXtProt); PMID 22028470
- DUSP1: S296 (HPRD); S323 (HPRD); S359 (HPRD); S296 (neXtProt); S323 (neXtProt); S296 (SIGNOR); S323 (SIGNOR); S359 (SIGNOR); S364 (SIGNOR); PMID 16286470, 10617468
- DUSP16: S446 (HPRD); S446 (UniProt); PMID 12794087
- DUSP6: S159 (HPRD); S197 (HPRD); S159 (neXtProt); S197 (neXtProt); S159 (SIGNOR); S197 (SIGNOR); PMID 15632084
- DYNC1I2: S87 (neXtProt); PMID 19767751, 22028470
- DYNC1LI1: S516 (neXtProt); PMID 19767751, 22028470
- EGFR: T693 (neXtProt); PMID 1651322
- EIF2AK2: T451 (neXtProt); T451 (SIGNOR); PMID 17404396, 9528799
- EIF2S1: S52 (neXtProt); PMID 17404396
- EIF4EBP1: S65 (HPRD); S83 (HPRD); T37 (HPRD); T46 (HPRD); T70 (HPRD); S65 (neXtProt); T37 (neXtProt); T46 (neXtProt); T70 (neXtProt); S65 (SIGNOR); S83 (SIGNOR); T37 (SIGNOR); T45 (SIGNOR); T46 (SIGNOR); T70 (SIGNOR); S65 (UniProt); PMID 11777913, 17287340, 18669648, 18767875, 19651622, 19664995, 20068231, 10779345, 9092573, 9405468, 19413330, 12747827 and 4 more
- EIF4ENIF1: S115 (neXtProt); PMID 22028470
- ELK1: S383 (HPRD); S383 (neXtProt); S389 (neXtProt); S324 (UniProt); S383 (UniProt); S389 (UniProt); S422 (UniProt); T336 (UniProt); T353 (UniProt); T363 (UniProt); T368 (UniProt); T417 (UniProt); PMID 12947314, 15782123, 8262053, 19690332, 10637505, 7889942
- EP300: S2279 (neXtProt); S2315 (neXtProt); S2366 (neXtProt); T1960 (neXtProt); T317 (neXtProt); T938 (neXtProt); S1038 (RLIMS-P); S2039 (RLIMS-P); S2279 (SIGNOR); S2315 (SIGNOR); S2366 (SIGNOR); PMID 17623675, 24530506
- ERF: S161 (HPRD); S246 (HPRD); S251 (HPRD); T526 (HPRD); S161 (neXtProt); S246 (neXtProt); S251 (neXtProt); T526 (neXtProt); S161 (SIGNOR); S246 (SIGNOR); S251 (SIGNOR); T526 (SIGNOR); T526 (UniProt); PMID 10330152, 18669648, 18212344, 19664994, 22028470, 7588608, 19690332
- ESPL1: S1126 (neXtProt); S1126 (SIGNOR); PMID 11747808
- ESR1 (estrogen receptor 1): S118 (HPRD); S104 (neXtProt); S106 (neXtProt); S118 (neXtProt); S104 (SIGNOR); S106 (SIGNOR); S118 (SIGNOR); PMID 10409727, 12093745, 9528769, 18372406, 7491495, 17615152, 12466266
- ESR2: S105 (neXtProt); PMID 10230404
- ETS1: T38 (neXtProt); PMID 20361728
- ETS2: T72 (neXtProt); PMID 11027273
- ETV3: S139 (neXtProt); PMID 22028470
- EWSR1: T79 (neXtProt); T79 (SIGNOR); PMID 19076070
- EXOC7: S250 (neXtProt); S250 (SIGNOR); PMID 22595671
- FGFR1 (fibroblast growth factor receptor 1): S777 (neXtProt); S777 (SIGNOR); PMID 23405013
- FOS: S374 (HPRD); T232 (HPRD); T325 (HPRD); T331 (HPRD); S374 (neXtProt); T232 (neXtProt); T325 (neXtProt); T331 (neXtProt); S374 (SIGNOR); T232 (SIGNOR); T325 (SIGNOR); T331 (SIGNOR); S362 (UniProt); S374 (UniProt); T325 (UniProt); T331 (UniProt); PMID 18452278, 20068231, 8248197, 7816602, 12972619, 12134156, 7588633
- FOXO1: S246 (neXtProt); S413 (neXtProt); S418 (neXtProt); S429 (neXtProt); S470 (neXtProt); T478 (neXtProt); T560 (neXtProt); PMID 17113751
- FOXO3 (forkhead box O3): S294 (neXtProt); S344 (neXtProt); S425 (neXtProt); S294 (SIGNOR); S344 (SIGNOR); S425 (SIGNOR); PMID 22128155, 18204439
- GAB1 (GRB2 associated binding protein 1): S381 (HPRD); S454 (HPRD); S551 (HPRD); S567 (HPRD); T312 (HPRD); T476 (HPRD); S581 (HPRD); S597 (HPRD); S381 (neXtProt); S454 (neXtProt); S582 (neXtProt); S597 (neXtProt); T312 (neXtProt); T476 (neXtProt); PMID 15379552
- GAB2: S623 (HPRD); S623 (neXtProt); S623 (SIGNOR); PMID 15356145
- GABRR1: S435 (HPRD); S440 (HPRD); T394 (HPRD); PMID 12175859
- GATA4: S105 (neXtProt); PMID 11585926
- GATA6: S266 (neXtProt); PMID 18454176
- GIGYF2: S30 (neXtProt); PMID 22028470
- GJA1: S255 (HPRD); S282 (HPRD); S255 (neXtProt); S255 (SIGNOR); S279 (SIGNOR); S282 (SIGNOR); PMID 12637502, 19664994, 8631994, 9535909, 9535905, 22028470
- GLI2: T903 (neXtProt); PMID 22028470
- GORASP1: S274 (neXtProt); PMID 15834132
- GORASP2: T225 (HPRD); T222 (neXtProt); T225 (neXtProt); T225 (SIGNOR); PMID 11408587, 17287340, 18767875, 19413330, 19651622, 20068231
- GRB10 (growth factor receptor bound protein 10): S150 (HPRD); S372 (HPRD); S430 (HPRD); S360 (HPRD); S418 (HPRD); S92 (HPRD); S476 (HPRD); S150 (neXtProt); S418 (neXtProt); S476 (neXtProt); S150 (SIGNOR); S476 (SIGNOR); S150 (UniProt); S418 (UniProt); S476 (UniProt); PMID 15952796, 18669648, 20068231
- GSK3B: T43 (neXtProt); T43 (SIGNOR); PMID 16039586
- GTF2I: S668 (SIGNOR); S674 (SIGNOR); PMID 10648599
- H3C1: S29 (neXtProt); PMID 11278789
- HIF1A: S641 (neXtProt); S643 (neXtProt); S641 (SIGNOR); S643 (SIGNOR); PMID 16954218, 18519666
- HNRNPH1: S104 (neXtProt); PMID 22028470
- HSF1: S307 (neXtProt); PMID 8940068
- IER3: T18 (HPRD); T18 (neXtProt); T18 (SIGNOR); S126 (UniProt); T123 (UniProt); T18 (UniProt); PMID 12356731
- IL16 (interleukin 16): S845 (SIGNOR); PMID 14768064
- IRS1: S616 (HPRD); S636 (HPRD); S616 (neXtProt); S636 (neXtProt); S639 (neXtProt); S312 (SIGNOR); S616 (SIGNOR); S636 (SIGNOR); PMID 16131083, 19651622, 9395471, 17640984, 17242212, 15001544, 12510059
- IRS2: T657 (neXtProt); PMID 22028470
- IRX2 (iroquois homeobox 2): S46 (neXtProt); S64 (neXtProt); PMID 15133517
- ITPR1: S1774 (neXtProt); S436 (neXtProt); PMID 16925983
- JUND: S100 (SIGNOR); PMID 22327296
- KCND2: S616 (neXtProt); T602 (neXtProt); T607 (neXtProt); PMID 11080179
- KCNJ11 (potassium inwardly rectifying channel subfamily J member 11): S385 (neXtProt); T341 (neXtProt); S385 (UniProt); T341 (UniProt); PMID 18280666
- KHDRBS1: S58 (HPRD); T84 (HPRD); S58 (SIGNOR); T72 (SIGNOR); T84 (SIGNOR); PMID 12478298, 18691976, 19664995, 20068231
- KLC1: S460 (neXtProt); S460 (SIGNOR); PMID 21385839
- KRT8: S74 (HPRD); T431 (neXtProt); PMID 11781324, 11788583, 18691976, 19007248, 9211903, 9054461
- KSR1: S320 (HPRD); T137 (HPRD); T151 (HPRD); PMID 9858547, 18669648
- LARP1 (La ribonucleoprotein 1, translational regulator): S774 (neXtProt); T303 (neXtProt); PMID 22028470
- LCK: S59 (HPRD); S59 (neXtProt); S59 (SIGNOR); PMID 8506364, 8618896
- LIFR (LIF receptor subunit alpha): S1044 (HPRD); S1044 (neXtProt); S1044 (SIGNOR); PMID 7777512
- LIMA1: S362 (RLIMS-P); S604 (RLIMS-P); S362 (SIGNOR); S604 (SIGNOR); PMID 23188829
- LIPE: T891 (HPRD); PMID 11581251
- LMNA: S22 (neXtProt); PMID 1555589, 22028470
- LYL1: S36 (neXtProt); PMID 20844761
- MAFA (MAF bZIP transcription factor A): S14 (HPRD); S65 (HPRD); S14 (neXtProt); S65 (neXtProt); S14 (SIGNOR); S65 (SIGNOR); PMID 11416124
- MAP1A (microtubule associated protein 1A): S2419 (neXtProt); T2042 (neXtProt); PMID 22028470
- MAP1B: S1785 (neXtProt); PMID 22028470
- MAP2K1: T292 (HPRD); T292 (neXtProt); T386 (neXtProt); T386 (SIGNOR); PMID 12594221, 8157000, 10567369
- MAPK1: S41 (HPRD); T185 (HPRD); Y187 (HPRD); T190 (neXtProt); Y187 (neXtProt); T190 (UniProt); PMID 1378617, 1712480, 17389395, 18669648, 18691976, 19415658, 19651622, 19901323, 20068231, 91184134, 16153436, 16497976 and 6 more
- MAPK7: T733 (neXtProt); PMID 25689862
- MAPKAPK2: S272 (neXtProt); S9 (neXtProt); T222 (neXtProt); T25 (neXtProt); T334 (neXtProt); T338 (neXtProt); S272 (SIGNOR); T222 (SIGNOR); T334 (SIGNOR); PMID 8846784, 22028470
- MAPKAPK5: T182 (neXtProt); T182 (SIGNOR); PMID 9628874, 21666810
- MAPT: S144 (HPRD); T117 (HPRD); T123 (HPRD); S202 (HPRD); T175 (HPRD); S202 (neXtProt); S235 (neXtProt); S404 (neXtProt); T153 (neXtProt); T205 (neXtProt); T212 (neXtProt); T231 (neXtProt); S519 (SIGNOR); S721 (SIGNOR); T522 (SIGNOR); PMID 12226093, 12387894, 1330687, 19413330, 19415658, 7566346, 9199504, 9565682, 9771888, 9832145, 10737616, 11181841 and 2 more
- MAST2: S1337 (neXtProt); PMID 22028470
- MBP: T229 (HPRD); T232 (HPRD); T99 (HPRD); T229 (SIGNOR); T232 (SIGNOR); PMID 12760422, 15380617, 16401070, 1939237
- MCL1 (MCL1 apoptosis regulator, BCL2 family member): T163 (HPRD); T163 (neXtProt); T163 (RLIMS-P); T163 (SIGNOR); PMID 15241487, 25324174, 12223490, 18676833
- MCRIP1: T30 (neXtProt); S21 (SIGNOR); T30 (SIGNOR); PMID 22028470, 25728771
- MCTS1 (MCTS1 re-initiation and release factor): T81 (UniProt); PMID 17016429
- MED1: T1032 (SIGNOR); T1457 (SIGNOR); T1032 (UniProt); T1457 (UniProt); PMID 16314496
- METTL3: S43 (SIGNOR); S50 (SIGNOR); S525 (SIGNOR); PMID 33217317
- MITF (melanocyte inducing transcription factor): S73 (neXtProt); S180 (SIGNOR); PMID 9440696, 10673502
- MKNK2: S220 (neXtProt); S43 (neXtProt); S440 (neXtProt); S452 (neXtProt); S74 (neXtProt); T379 (neXtProt); PMID 11154262
- MRTFA: S454 (SIGNOR); PMID 18694962, 22139079
- MYB: S532 (HPRD); PMID 19651622, 8960373
- MYBBP1A: S1267 (neXtProt); PMID 22028470
- MYO9B: T1346 (neXtProt); PMID 22028470
- MYOCD: S815 (neXtProt); S862 (neXtProt); S869 (neXtProt); T896 (neXtProt); PMID 19776005
- NANOG: S52 (neXtProt); S71 (neXtProt); T78 (neXtProt); PMID 24678451, 24793005
- NCF1: S345 (neXtProt); S348 (neXtProt); S345 (SIGNOR); PMID 8626435, 16778989
- NCOA1 (nuclear receptor coactivator 1): S1185 (HPRD); S395 (HPRD); T1179 (HPRD); S1185 (SIGNOR); S395 (SIGNOR); T1179 (SIGNOR); PMID 10660621, 20068231
- NCOA2: S736 (neXtProt); PMID 11301320
- NCOA6: S884 (neXtProt); PMID 11301320
- NDE1: S239 (HPRD); T215 (HPRD); S239 (SIGNOR); T215 (SIGNOR); PMID 12556484, 18669648, 20068231
- NDEL1: T219 (UniProt); T245 (UniProt); PMID 18669648
- NEFH: S518 (HPRD); S526 (HPRD); S532 (HPRD); PMID 18510355, 9592082
- NEUROD1: S162 (neXtProt); S259 (neXtProt); S266 (neXtProt); S274 (neXtProt); PMID 12810726
- NFATC4 (nuclear factor of activated T cells 4): S676 (SIGNOR); PMID 15657420
- NID1: S333 (neXtProt); PMID 22028470
- NOX5: S544 (SIGNOR); PMID 21297032
- NOXA1: S239 (neXtProt); S282 (neXtProt); S282 (SIGNOR); PMID 20110267, 20230789
- NR3C1: S226 (HPRD); S226 (neXtProt); PMID 12351702, 18669648, 9199329
- NR4A1: T143 (HPRD); PMID 11883936
- NR4A2: S126 (SIGNOR); T132 (SIGNOR); PMID 17681692
- NR5A1: S203 (HPRD); PMID 10230405
- NUP153: S614 (neXtProt); S529 (SIGNOR); T388 (SIGNOR); PMID 19767751, 22028470
- NUP50: S221 (SIGNOR); S315 (SIGNOR); PMID 19767751
- OGA: T709 (neXtProt); PMID 22028470
- PARP1: S372 (SIGNOR); T373 (SIGNOR); PMID 16627622
- PARVA: S4 (SIGNOR); S8 (SIGNOR); PMID 22955285
- PAX5: S189 (SIGNOR); PMID 22593617
- PCBP2: S173 (RLIMS-P); S189 (RLIMS-P); S272 (RLIMS-P); T213 (RLIMS-P); S173 (SIGNOR); S189 (SIGNOR); S272 (SIGNOR); T213 (SIGNOR); PMID 17475908
- PCYT1A: S315 (SIGNOR); PMID 15788406
- PDE4C: S641 (SIGNOR); PMID 11030732
- PDE4D: S579 (SIGNOR); S715 (SIGNOR); PMID 10828059, 10022832, 16973330
- PDX1: S61 (neXtProt); S66 (neXtProt); PMID 12810726
- PDXDC1: T691 (neXtProt); PMID 22028470
- PFAS: T619 (SIGNOR); PMID 32485148
- PGR: S294 (SIGNOR); S294 (UniProt); PMID 10655479, 10628747
- PHF2: S655 (neXtProt); PMID 22028470
- PHLDB1: S443 (neXtProt); S461 (neXtProt); PMID 22028470
- PIP5K1C: S650 (neXtProt); S650 (UniProt); PMID 15738269
- PITPNM1: T1223 (SIGNOR); T794 (SIGNOR); PMID 15125835
- PLA2G4A: S505 (neXtProt); S505 (SIGNOR); PMID 8381049, 9468497
- PML: S36 (SIGNOR); S38 (SIGNOR); S40 (SIGNOR); S527 (SIGNOR); S530 (SIGNOR); T28 (SIGNOR); S36 (UniProt); S38 (UniProt); S403 (UniProt); S505 (UniProt); S527 (UniProt); S530 (UniProt); PMID 15093545, 23186163, 19015637, 17081983, 22033920
- POLR2A: S1619 (SIGNOR); S1626 (SIGNOR); S1647 (SIGNOR); S1654 (SIGNOR); S1668 (SIGNOR); S1675 (SIGNOR); S1696 (SIGNOR); S1717 (SIGNOR); S1724 (SIGNOR); S1738 (SIGNOR); S1766 (SIGNOR); S1787 (SIGNOR); S1864 (SIGNOR); S1871 (SIGNOR); S1882 (SIGNOR); S1892 (SIGNOR); S1899 (SIGNOR); S1913 (SIGNOR); S1920 (SIGNOR); S1927 (SIGNOR); S1934 (SIGNOR); S1944 (SIGNOR); S1951 (SIGNOR); PMID 14662762
- POU5F1 (POU class 5 homeobox 1): S111 (SIGNOR); PMID 23024368
- PPARA: S12 (HPRD); S21 (HPRD); S12 (SIGNOR); S21 (SIGNOR); PMID 10187842
- PPARG: S112 (HPRD); S112 (neXtProt); S112 (SIGNOR); PMID 9030579, 11733495
- PPP1R9B: S15 (HPRD); S15 (SIGNOR); PMID 15728359
- PPP2R5C: S337 (SIGNOR); PMID 16456541
- PRDX6: T177 (SIGNOR); PMID 19140803
- PRKCA: T638 (neXtProt); PMID 20513439
- PRRC2A: S1004 (neXtProt); S1219 (neXtProt); T610 (neXtProt); PMID 22028470
- PTK2: S910 (neXtProt); S910 (RLIMS-P); PMID 12692126, 20811717
- PTPN7: S132 (HPRD); T105 (HPRD); S93 (neXtProt); T66 (neXtProt); PMID 10206983, 18088087
- PTTG1: S165 (SIGNOR); PMID 10906323
- RAF1: S289 (HPRD); S296 (HPRD); S29 (HPRD); S301 (HPRD); S642 (HPRD); S289 (neXtProt); S296 (neXtProt); S29 (neXtProt); S301 (neXtProt); S642 (neXtProt); S289 (UniProt); S301 (UniProt); S43 (UniProt); S642 (UniProt); PMID 15664191, 18691976, 19651622, 20068231, 18669648, 18767875, 19690332, 8349614
- RAI1: T1068 (neXtProt); PMID 22028470
- RAI14 (retinoic acid induced 14): T249 (neXtProt); PMID 22028470
- RAPH1: S610 (neXtProt); PMID 22028470
- RASGRP2: S394 (RLIMS-P); PMID 27107697
- RBFOX2: T7 (neXtProt); PMID 22028470
- RBPMS: T118 (neXtProt); PMID 22028470
- RCAN1: S167 (neXtProt); PMID 12063245
- RELL1 (RELT like 1): T261 (neXtProt); PMID 22028470
- REXO1: T269 (neXtProt); PMID 22028470
- RGS19: S151 (HPRD); S151 (neXtProt); S151 (SIGNOR); S151 (UniProt); PMID 10993892, 15488168
- RIPOR1: S351 (neXtProt); PMID 22028470
- RNF216: S719 (UniProt); PMID 34998453
- RORA: T183 (SIGNOR); T183 (UniProt); PMID 17512500
- RPS3: T221 (neXtProt); T42 (SIGNOR); PMID 22028470, 15950189
- RPS6KA1: S363 (HPRD); T359 (HPRD); S372 (HPRD); T368 (HPRD); T573 (SIGNOR); PMID 12618428, 18669648, 18691976, 19651622, 20068231, 9430688, 18212344, 9687510
- RPS6KA3: S386 (neXtProt); PMID 10480933
- RPS6KA5: S376 (HPRD); T581 (HPRD); T581 (neXtProt); T700 (neXtProt); S360 (SIGNOR); T581 (SIGNOR); S360 (UniProt); T581 (UniProt); T700 (UniProt); PMID 11994045, 19651622, 20068231, 17117922, 11940578, 15568999, 9687510, 18267068
- RPS6KB1 (ribosomal protein S6 kinase B1): S434 (neXtProt); S434 (SIGNOR); S447 (SIGNOR); T444 (SIGNOR); PMID 11279232, 14967450, 19085255, 21035469, 7545671, 11705993, 15774499
- RPTOR: S696 (SIGNOR); S863 (SIGNOR); S8 (SIGNOR); PMID 21071439
- RSPH3: T286 (neXtProt); T243 (SIGNOR); T286 (SIGNOR); T286 (UniProt); PMID 19684019
- RTN4: T172 (neXtProt); PMID 22028470
- RUNX1 (RUNX family transcription factor 1): S249 (SIGNOR); S266 (SIGNOR); S276 (SIGNOR); T273 (SIGNOR); PMID 16046550
- RXRA: S260 (HPRD); S260 (SIGNOR); T82 (SIGNOR); PMID 12048211, 17604322
- SAFB2: S343 (neXtProt); PMID 22028470
- SCNN1B: T615 (neXtProt); PMID 11805112
- SCNN1G (sodium channel epithelial 1 subunit gamma): T622 (HPRD); T622 (neXtProt); PMID 11805112
- SLC6A3: S53 (neXtProt); PMID 19146407
- SLC9A1: S693 (HPRD); S766 (HPRD); S770 (HPRD); S785 (HPRD); T779 (HPRD); S770 (SIGNOR); PMID 15253667, 18669648, 20068231, 18088087, 19415658, 20058876, 17209041
- SLX9: S39 (neXtProt); PMID 22028470
- SMAD1: S195 (HPRD); S206 (HPRD); S214 (HPRD); S187 (SIGNOR); S195 (SIGNOR); S206 (SIGNOR); S214 (SIGNOR); PMID 9335504, 19914161, 19914168
- SMAD2: S245 (HPRD); S250 (HPRD); T220 (HPRD); S245 (SIGNOR); S250 (SIGNOR); S255 (SIGNOR); T220 (SIGNOR); PMID 10197981, 12193595
- SMAD3 (SMAD family member 3): S204 (HPRD); S208 (HPRD); S213 (HPRD); T179 (HPRD); S204 (RLIMS-P); S204 (SIGNOR); S208 (SIGNOR); S213 (SIGNOR); T179 (SIGNOR); PMID 10197981, 16156666, 24080014, 15241418, 19914161, 19914168
- SMAD4 (SMAD family member 4): T277 (HPRD); T277 (SIGNOR); PMID 12801888
- SNED1: T1239 (neXtProt); PMID 22028470
- SNX2: T104 (neXtProt); PMID 22028470
- SORBS3: S188 (neXtProt); T585 (neXtProt); S530 (SIGNOR); S530 (UniProt); PMID 15184391, 22028470, 16964243
- SOS1: S1132 (HPRD); S1167 (HPRD); S1178 (HPRD); S1193 (HPRD); S1197 (HPRD); S1132 (neXtProt); S1167 (neXtProt); S1178 (neXtProt); S1193 (neXtProt); S1197 (neXtProt); PMID 8816480
- SP1: T453 (HPRD); T739 (HPRD); S59 (neXtProt); T453 (neXtProt); T739 (neXtProt); T453 (RLIMS-P); T739 (RLIMS-P); S59 (SIGNOR); T453 (SIGNOR); T739 (SIGNOR); T453 (UniProt); T739 (UniProt); PMID 11904305, 19318349, 20882567
- SP3: S73 (SIGNOR); PMID 17685427
- SPHK1: S225 (SIGNOR); PMID 14532121
- SPHK2 (sphingosine kinase 2): S387 (neXtProt); T614 (neXtProt); S387 (SIGNOR); T614 (SIGNOR); PMID 17311928
- SREBF1: S117 (HPRD); S147 (HPRD); S117 (neXtProt); S117 (SIGNOR); PMID 10915800, 18669648
- SREBF2: S432 (neXtProt); S455 (neXtProt); S432 (SIGNOR); S455 (SIGNOR); PMID 14988395
- SSBP3: T360 (neXtProt); PMID 22028470
- STAT1: S727 (neXtProt); PMID 14963018
- STAT3: S727 (HPRD); S726 (HPRD); S727 (RLIMS-P); PMID 10446219, 10521505, 11350938, 12576423, 12763138, 14551213, 18491316, 18669648, 18691976, 19413330, 20058876, 20068231 and 3 more
- STAT5A: S780 (SIGNOR); PMID 10194762
- STIM1: S575 (RLIMS-P); S608 (RLIMS-P); S621 (RLIMS-P); S575 (SIGNOR); PMID 23687376, 25562429, 22298426
- STK10: T952 (neXtProt); PMID 22028470
- STK11: S428 (SIGNOR); PMID 25846811
- STMN1: S25 (neXtProt); S38 (neXtProt); S38 (SIGNOR); S25 (UniProt); S38 (UniProt); PMID 22028470, 20630875, 16964243
- SUPT5H: S666 (neXtProt); PMID 22028470
- SUPV3L1 (Suv3 like RNA helicase): S725 (neXtProt); PMID 22028470
- TAGLN2: S145 (SIGNOR); PMID 30041673
- TANC1: S1564 (neXtProt); PMID 22028470
- TBC1D23: T514 (neXtProt); PMID 22028470
- TCF3: T355 (HPRD); S352 (neXtProt); S359 (neXtProt); T355 (neXtProt); PMID 14592976, 12810726
- TFCP2: S291 (SIGNOR); S309 (SIGNOR); PMID 19237534
- TFEB: S142 (SIGNOR); PMID 21617040
- TFPI: S202 (neXtProt); PMID 22028470
- TGFB1I1: S141 (neXtProt); PMID 22028470
- TH: S62 (neXtProt); S62 (SIGNOR); PMID 1347949, 7901013
- THRB: S142 (SIGNOR); PMID 12809513
- TNFRSF1A: S274 (HPRD); T280 (HPRD); PMID 11606045
- TOB1: S152 (HPRD); S154 (HPRD); S164 (HPRD); S152 (neXtProt); S154 (neXtProt); S164 (neXtProt); S152 (SIGNOR); S154 (SIGNOR); S164 (SIGNOR); PMID 12050114, 20068231, 12151396
- TP53: S15 (HPRD); T55 (HPRD); S15 (neXtProt); T55 (neXtProt); PMID 12091386, 14965474, 11409876, 15116093, 10781582
- TP53BP2: T586 (neXtProt); PMID 22028470
- TPPP (tubulin polymerization promoting protein): S160 (neXtProt); S18 (neXtProt); T14 (neXtProt); S160 (UniProt); S18 (UniProt); PMID 17693641
- TPR: S2155 (neXtProt); T2116 (neXtProt); T2137 (neXtProt); S2155 (SIGNOR); T2116 (SIGNOR); T2137 (SIGNOR); T2214 (SIGNOR); PMID 12594221, 22028470, 18794356
- TPX2: T369 (neXtProt); PMID 22028470
- TSC2: S540 (HPRD); S664 (HPRD); S664 (SIGNOR); PMID 15851026
- TWIST1: S6 (neXtProt); S68 (SIGNOR); PMID 21502402
- UBAP2L: T844 (neXtProt); PMID 22028470
- UBTF: T117 (HPRD); T201 (HPRD); T117 (neXtProt); T201 (neXtProt); T117 (SIGNOR); T201 (SIGNOR); PMID 11741541, 18669648, 19007248, 20068231
- WASF2: S296 (neXtProt); S308 (neXtProt); PMID 21419341
- WIZ: S983 (neXtProt); PMID 22028470
- WWC1: S548 (SIGNOR); PMID 24269383
- XPO5: S416 (SIGNOR); S497 (SIGNOR); T345 (SIGNOR); PMID 27846390
- XRN2 (5'-3' exoribonuclease 2): T439 (neXtProt); PMID 22028470
- ZC3HC1: S354 (neXtProt); S359 (neXtProt); PMID 22955283
- ZFP36: S228 (UniProt); PMID 16262601
